Pathway figure: Structural Optimization and Improving Antitumor Potential of Moreollic Acid from Gamboge
Paper: Structural Optimization and Improving Antitumor Potential of Moreollic Acid from Gamboge. Li-Zhi Cheng, et al. Molecules. 2022 Jan;27(2):482. PMC8846360, SF1

Caption: The synthesis pathway of compounds TH12-2~TH12-10.
